Relations of Homo sapiens COX5B in Comparative Toxicogenomics Database, through Pathway Commons
This database curates links between chemicals and genes. Its gene-to-gene pairs are inferred by rule, often only because both genes are linked to the same chemical, so the cited papers may not show a direct effect.

COX5B has its expression controlled by FGF2 [PMID 37664457].
COX5B has its state changed by AQP7 [PMID 11972053, 32406909]; AQP9 [PMID 11972053, 19341753, 32406909]; AS3MT [PMID 28537708, 32406909]; CTSL [PMID 23968587, 32406909]; GSTO1 [PMID 16930657, 32406909]; PNP [PMID 12928150, 19248796, 32406909]; SLCO1B1 [PMID 16479312, 32406909].
COX5B is affected by 17beta-estradiol [PMID 23019147]; 5-aza-2'-deoxycytidine [PMID 19294695]; 5-fluorouracil [PMID 34151400]; L-methionine [PMID 17116298]; all-trans-retinoic acid [PMID 33167477]; arsenite(3-) [PMID 32406909]; atrazine [PMID 22378314, 27114639]; benzo[a]pyrene [PMID 27901495, 33278487]; benzo[a]pyrene diol epoxide I [PMID 19150397, 20018196]; bisphenol A [PMID 30903817, 37567409]; cadmium atom [PMID 23369406, 35301059]; chloropicrin [PMID 26352163, 28476498]; deoxynivalenol [PMID 33890134]; dicrotophos [PMID 28302478]; homocysteine [PMID 17116298]; hydrogen peroxide [PMID 18951874]; isotretinoin [PMID 20436886]; ivermectin [PMID 32959892]; myricetin [PMID 29698783]; ochratoxin A [PMID 17316727]; perfluorooctanoic acid [PMID 26879310]; rotenone [PMID 18191903, 19013527]; succimer [PMID 26378955]; temozolomide [PMID 31758290]; tetrathiomolybdate(2-) [PMID 19323979].
COX5B is affected by theophylline [PMID 18951874]; trichostatin A [PMID 19294695]; tris(2-butoxyethyl) phosphate [PMID 29024780]; valproic acid [PMID 25979313]; vorinostat [PMID 17593366, 20543569]; zidovudine [PMID 7807166].
COX5B is in a complex with G3BP1.